# Freeze-dried live attenuated rubella vaccine (JP18)
KEGG drug D06512

[Efficacy]
Active immunization (rubella)

[Interactions]
Drug interaction

[Classification]
Anatomical Therapeutic Chemical (ATC) classification > J ANTIINFECTIVES FOR SYSTEMIC USE > J07 VACCINES > J07B VIRAL VACCINES > J07BJ Rubella vaccines > J07BJ01 Rubella, live attenuated
Therapeutic category of drugs in Japan > 6  Agents against pathologic organisms and parasites > 63  Biological preparations > 631  Vaccines > 6313  Viral vaccines
Drugs listed in the Japanese Pharmacopoeia > Chemicals

[Comment]
Therapeutic category: 6313
ATC code: J07BJ01
Product: D06512<JP>
Product (mixture): D08804<JP>

[Cross-references]
PubChem: 47208168
